Mitochondrial Complex V inhibition leads to Decreased, mitochondrial oxidative phosphorylation
Key event relationship 1783, AOP-Wiki
Upstream event: Mitochondrial Complex V inhibition
Downstream event: Decreased, mitochondrial oxidative phosphorylation

Part of:
- Mitochondrial complex inhibition leading to liver injury (AOP 273)

Description:
The initiation event is the reversibly or irreversibly interaction to any of the subunits in the mitochondrial complex V.
Inhibition of complex IV directly prevents the production of ATP in the mitochondria , because the catalyzing element isn’t functional anymore.
Threshold relationship = The cell can cope with inhibition of the various mitochondrial complexes and the following decreased OXPHOS depending on the number of mitochondria affected. The more mitochondria within a cell are perturbed, the lower the concentration of available ATP will become. The cell can influence the threshold at which these low ATP levels will become lethal, for example by upregulating the number of available mitochondria (biogenesis).

Biological plausibility:
It is broadly accepted that complex inhibition leads to decreased mitochondrial oxidative phosphorylation.
Deficiencies in complex I in patient leads to decreased activity of the complex